# HTH-type transcriptional repressor BdcR (bdcR, b4251, UniProt P39334)

Organism: Escherichia coli K-12 MG1655
General function: transcription, DNA-templated
Specific function: Negatively regulates expression of bdcA.

## Gene Ontology
Function: DNA binding; negative regulation of transcription, DNA-templated; sequence-specific DNA binding transcription factor activity; transcription, DNA-templated